MNXR157620: Galactolipid galactosyltransferase(20:5(5Z,8Z,11Z,14Z,17Z)/16:3(6Z,9Z,12Z))

Reaction: Digalactosyl-diacylglycerol(20:5(5Z,8Z,11Z,14Z,17Z)/16:3(6Z,9Z,12Z)) (MNXM1092847) + 1,2-Diacyl-sn-glycerol (1-(9Z)-octadecenoyl,2-hexadecanoyl, 18:1(9Z)/16:0) (MNXM146745) = 1,2-Diacyl-3-O-galactosyl-sn-glycerol(20:5(5Z,8Z,11Z,14Z,17Z)/16:3(6Z,9Z,12Z)) (MNXM1093380) + Monogalactosyldiacylglycerol (1-(9Z)-octadecenoyl,2-hexadecanoyl, 18:1(9Z)/16:0) (MNXM146593)
Not balanced or not checked.

The same reaction in each source database:
- BiGG GGGT_EPA_HDTE_5_h (Galactolipid galactosyltransferase(20:5(5Z,8Z,11Z,14Z,17Z)/16:3(6Z,9Z,12Z))): 1,2-Diacyl-sn-glycerol (1-(9Z)-octadecenoyl,2-hexadecanoyl, 18:1(9Z)/16:0) + Digalactosyl-diacylglycerol(20:5(5Z,8Z,11Z,14Z,17Z)/16:3(6Z,9Z,12Z)) = Monogalactosyldiacylglycerol (1-(9Z)-octadecenoyl,2-hexadecanoyl, 18:1(9Z)/16:0) + 1,2-Diacyl-3-O-galactosyl-sn-glycerol(20:5(5Z,8Z,11Z,14Z,17Z)/16:3(6Z,9Z,12Z))
